Data on one enzyme class from the literature (BRENDA)

Liu, X.; Dong, Y.; Li, X.; Ren, Y.; Li, Y.; Wang, W.; Wang, L.; Feng, L. Characterization of the anthranilate degradation pathway in Geobacillus thermodenitrificans NG80-2 (2010), Microbiology, 156, 589-595.
Organisms: Geobacillus thermodenitrificans, Geobacillus thermodenitrificans NG80-2
Substrates and products: 2-hydroxyphenylacetate + FADH2 + O2 -> ? + FAD + H2O (67.8% of the activity with anthranilate) [Geobacillus thermodenitrificans, Geobacillus thermodenitrificans NG80-2]; 2-hydroxyphenylacetate + FADH2 + O2 -> ? (62.79% relative activity) [Geobacillus thermodenitrificans]; 4-hydroxyphenylacetate + FADH2 + O2 -> ? + FAD + H2O (42.7% of the activity with anthranilate) [Geobacillus thermodenitrificans, Geobacillus thermodenitrificans NG80-2]; 4-hydroxyphenylacetate + FADH2 + O2 -> ? (42.7% relative activity) [Geobacillus thermodenitrificans]; anthranilate + FADH2 + O2 -> 3-hydroxyanthranilate + FAD + H2O [Geobacillus thermodenitrificans, Geobacillus thermodenitrificans NG80-2]; anthranilate + FADH2 + O2 -> 3-hydroxyanthranilate + FAD (highest activity) [Geobacillus thermodenitrificans]; no substrate: kynurenine, phenol, 2-nitrobenzylic acid, chlorobenzene, naphthalene, naphthol, toluene or ethylbenzene [Geobacillus thermodenitrificans, Geobacillus thermodenitrificans NG80-2]; salicylate + FADH2 + O2 -> ? + FAD + H2O (49.6% of the activity with anthranilate) [Geobacillus thermodenitrificans, Geobacillus thermodenitrificans NG80-2]; salicylate + FADH2 + O2 -> ? (49% relative activity) [Geobacillus thermodenitrificans]
Cofactors: FADH2 [Geobacillus thermodenitrificans]; FADH2 (FADH2-utilizing monooxygenase, no reaction with FMNH2) [Geobacillus thermodenitrificans]; no cofactor: FMNH2 [Geobacillus thermodenitrificans]
Specific activity: 151.3 µmol/min/mg (substrate anthranilate, pH 9.0, 60°C) [Geobacillus thermodenitrificans]
Expression: up-regulated (transcription level increases highly when anthranilate is used as the sole carbon source) [Geobacillus thermodenitrificans]
pH optimum: 9 [Geobacillus thermodenitrificans]; 9 (assay at, highest activity) [Geobacillus thermodenitrificans]
pH range: 5-11 [Geobacillus thermodenitrificans]
Temperature optimum: 60 °C [Geobacillus thermodenitrificans]; 60 °C (assay at, highest activity) [Geobacillus thermodenitrificans]
Temperature range: 25-70 °C [Geobacillus thermodenitrificans]
Cloning: expressed in Escherichia coli [Geobacillus thermodenitrificans]; expression in Escherichia coli [Geobacillus thermodenitrificans]
Purification: using Ni-NTA chromatography [Geobacillus thermodenitrificans]

Enzyme: EC 1.14.14.8: anthranilate 3-monooxygenase (FAD).
Synonyms: FADH2-utilizing monooxygenase, GTNG_3160
BRENDA pathways: tryptophan metabolism
MetaCyc pathways: anthranilate degradation IV (aerobic)
Liu 2010, Names used: FADH2-utilizing monooxygenase [Geobacillus thermodenitrificans]; GTNG_3160 [Geobacillus thermodenitrificans]